Revisiting the role of lysophosphatidic acid in stem cell biology
Revisiting the role of lysophosphatidic acid in stem cell biology. Gábor Tigyi, et al. Exp Biol Med (Maywood). 2021 Aug;246(16):1802-1809. PMC8381701, F2

Regulation of CSC, non-CSC and different stromal cells within the TME by the ATX-LPA-LPAR signaling axis. The ATX-LPA-LPAR signaling pathway is commonly upregulated in cancer cells, CSC, and in response to chemo- and radiotherapy. This signaling pathway is also dysregulated in adipocytes, CAF, TAM, and T cells, which functions to further drive malignancy in cancer. CAF: cancer-associated fibroblasts; NK: natural killer cells; TAM: tumor-associated macrophages; ECM: extracellular matrix; ATX: autotaxin; LPC: lysophosphatidylcholine; LPA: lysophosphatidic acid. (A color version of this figure is available in the online journal.)

Text mining of the figure suggests these Homo sapiens genes: KAT2B, PCSK7, ENPP2, SMG1, DMBX1, TAM, STIM1, LPA
